Organism: Mus musculus
Source: MouseCyc (gene list; steps from MetaCyc)

Reactions in order:
1. NAD+ + D-mannitol => aldehydo-D-mannose + H+ + NADH (EC 1.1.1.255)
2. aldehydo-D-mannose <=> D-mannopyranose (spontaneous)
3. D-mannopyranose + ATP => D-mannopyranose 6-phosphate + ADP + H+ (EC 2.7.1.7)
4. D-mannopyranose 6-phosphate <=> β-D-fructofuranose 6-phosphate (EC 5.3.1.8)

Genes (5): Mpi, Hk2, Hk1, Hk3, Hkdc1

The pathway described above is: mannitol degradation II

Identifier: PWY-3861
Pathway class: mannitol degradation; Sugar Degradation
Linked pathways: β-D-fructofuranose 6-phosphate -> glycolysis II (from fructose 6-phosphate)
Expected taxonomic range: Tracheophyta
Expected taxonomic range: Tracheophyta
References: PMID 1416989, 11725947

Summary (from the reference record of this pathway):
Of the ten existing hexitols (allitol, D-altritol, L-altritol, D-sorbitol, L-sorbitol, D-mannitol, L-mannitol, D-Iditol, L-iditol and galactitol) only three occur naturally - D-mannitol, D-sorbitol (also known as D-glucitol), and galactitol (owing to symmetry, D- and L-galactitol are identical). D-mannitol is the most abundant polyol in nature, and is found in bacteria, fungi, algae, lichens and vascular plants.

Many higher plants are known to contain mannitol. In several plant species (including Apium graveolens (celery), Ligustrum vulgare L. (privet), Fraxinus Americana L. (white ash), and Syringa vulgaris L. (lilac)mannitol is a major photoassimilate that is translocated through the phloem and stored in various sink tissues. Mannitol is thought to serve as a C storage compound or for storage of reducing power due to its capacity to be oxidized to its respective aldose or ketose sugar in a process that generates NADH [PMID 1416989], thus giving a higher net ATP yield than the catabolism of an equal amount of sucrose [Pharr95].

In vascular plants, mannitol is oxidized directly to mannose by the catalytic activity of NAD-dependent mannitol dehydrogenase (MTD; to date, the best characterized enzyme of the pathway [PMID 11725947]), a 1-oxidoreductase. This enzyme differs from microbial mannitol dehydrogenases which are 2-oxidoreductases converting mannitol or mannitol-1-phosphate to fructose or fructose-6-phosphate, respectively. MTD catalyzes the first committed step of translocated mannitol to the central metabolism.
